MNXR116799: RXN-11245.c

Reaction: NADH (MNXM10) + H(+) (MNXM1) + 3-(4-hydroxyphenyl)-3-oxo-propanoyl-CoA (MNXM6884) = 3S-(4-hydroxyphenyl)-3-hydroxy-propanoyl-CoA (MNXM6782) + NAD(+) (MNXM8)
Mass and charge balanced.
Compounds:
- NADH (MNXM10; chebi:57945), C21H27N7O14P2, charge -2, SMILES NC(=O)C1=CN([C@@H]2O[C@H](COP(=O)([O-])OP(=O)([O-])OC[C@H]3O[C@@H](N4C=NC5=C4N=CN=C5N)[C@H](O)[C@@H]3O)[C@@H](O)[C@H]2O)C=CC1
- H(+) (MNXM1; mnx:PROTON), H, charge 1, SMILES [H+]
- 3-(4-hydroxyphenyl)-3-oxo-propanoyl-CoA (MNXM6884; metacycM:CPD-10600), C30H38N7O19P3S, charge -4, SMILES CC(C)(COP(=O)([O-])OP(=O)([O-])OC[C@H]1O[C@@H](N2C=NC3=C2N=CN=C3N)[C@H](O)[C@@H]1OP(=O)([O-])[O-])[C@@H](O)C(=O)NCCC(=O)NCCSC(=O)CC(=O)C1=CC=C(O)C=C1
- 3S-(4-hydroxyphenyl)-3-hydroxy-propanoyl-CoA (MNXM6782; metacycM:CPD-12199), C30H40N7O19P3S, charge -4, SMILES CC(C)(COP(=O)([O-])OP(=O)([O-])OC[C@H]1O[C@@H](N2C=NC3=C2N=CN=C3N)[C@H](O)[C@@H]1OP(=O)([O-])[O-])[C@@H](O)C(=O)NCCC(=O)NCCSC(=O)C[C@H](O)C1=CC=C(O)C=C1
- NAD(+) (MNXM8; chebi:57540), C21H26N7O14P2, charge -1, SMILES NC(=O)C1=CC=C[N+]([C@@H]2O[C@H](COP(=O)([O-])OP(=O)([O-])OC[C@H]3O[C@@H](N4C=NC5=C4N=CN=C5N)[C@H](O)[C@@H]3O)[C@@H](O)[C@H]2O)=C1
EC numbers: 1.1.1.35 (3-hydroxyacyl-CoA dehydrogenase)

The same reaction in each source database:
- MetaCyc RXN-11245: 3S-(4-hydroxyphenyl)-3-hydroxy-propanoyl-CoA + NAD+ => 3-(4-hydroxyphenyl)-3-oxo-propanoyl-CoA + NADH + H+
- ModelSEED rxn21572 (RXN-11245.c): NAD + 3-(4-hydroxyphenyl)-3-hydroxy-propanoyl-CoA = NADH + H+ + 3-(4-hydroxyphenyl)-3-keto-propanoyl-CoA
- ModelSEED rxn28177 (RXN-11245.x): NAD + 3-(4-hydroxyphenyl)-3-hydroxy-propanoyl-CoA = NADH + H+ + 3-(4-hydroxyphenyl)-3-keto-propanoyl-CoA
- ModelSEED rxn46462: NAD + 3-(4-hydroxyphenyl)-3-hydroxy-propanoyl-CoA = NADH + H+ + 4-hydroxybenzoyl-acetyl-CoA
